Garny2003_SinoatrialNode (BioModels MODEL0911601070)

Publication: PMID 14760914

This a model from the article:
One-dimensional rabbit sinoatrial node models: benefits and limitations.
Garny A, Kohl P, Hunter PJ, Boyett MR, Noble D. J Cardiovasc Electrophysiol 2003 Oct;14(10 Suppl):S121-32 14760914 ,
Abstract:
INTRODUCTION: Cardiac multicellular modeling has traditionally focused on ventricular electromechanics. More recently, models of the atria have started to emerge, and there is much interest in addressing sinoatrial node structure and function. METHODS AND RESULTS: We implemented a variety of one-dimensional sinoatrial models consisting of descriptions of central, transitional, and peripheral sinoatrial node cells, as well as rabbit or human atrial cells. These one-dimensional models were implemented using CMISS on an SGI Origin 2000 supercomputer. Intercellular coupling parameters recorded in experimental studies on sinoatrial node and atrial cell-pairs under-represent the electrotonic interactions that any cardiomyocyte would have in a multidimensional setting. Unsurprisingly, cell-to-cell coupling had to be scaled-up (by a factor of 5) in order to obtain a stable leading pacemaker site in the sinoatrial node center. Further critical parameters include the gradual increase in intercellular coupling from sinoatrial node center to periphery, and the presence of electrotonic interaction with atrial cells. Interestingly, the electrotonic effect of the atrium on sinoatrial node periphery is best described as opposing depolarization, rather than necessarily hyperpolarizing, as often assumed. CONCLUSION: Multicellular one-dimensional models of sinoatrial node and atrium can provide useful insight into the origin and spread of normal cardiac excitation. They require larger than "physiologic" intercellular conductivities in order to make up for a lack of "anatomical" spatial scaling. Multicellular models for more in-depth quantitative studies will require more realistic anatomico-physiologic properties.
This model was taken from the CellML repository and automatically converted to SBML.
The original model was: Garny A, Kohl P, Hunter PJ, Boyett MR, Noble D. (2003) - version05
The original CellML model was created by:
Noble, Penny, J
Oxford University
Department of Physiology, Anatomy & Genetics


Rules and equations
- d(V_membrane)/dt = (-1) / Cm * (i_Na + i_Ca_L + i_Ca_T + i_to + i_sus + i_K_r + i_K_s + i_f_Na + i_f_K + i_b_Na + i_b_Ca + i_b_K + i_NaCa + i_p + i_Ca_p)
- d(m)/dt = (m_infinity - m) / tau_m
- d(h1)/dt = (h1_infinity - h1) / tau_h1
- d(h2)/dt = (h2_infinity - h2) / tau_h2
- d(d_L)/dt = (d_L_infinity - d_L) / tau_d_L
- d(f_L)/dt = (f_L_infinity - f_L) / tau_f_L
- d(d_T)/dt = (d_T_infinity - d_T) / tau_d_T
- d(f_T)/dt = (f_T_infinity - f_T) / tau_f_T
- d(q)/dt = (q_infinity - q) / tau_q
- d(r)/dt = (r_infinity - r) / tau_r
- d(P_af)/dt = (P_af_infinity - P_af) / tau_P_af
- d(P_as)/dt = (P_as_infinity - P_as) / tau_P_as
- d(P_i)/dt = (P_i_infinity - P_i) / tau_P_i
- d(xs)/dt = alpha_xs * (1 - xs) - beta_xs * xs
- d(y)/dt = alpha_y * (1 - y) - beta_y * y
- FCell_membrane = {1.07 * (3 * dCell - 0.1) / (3 * (1 + 0.7745 * exp((-(3 * dCell - 2.05)) / 0.295))) if Version_membrane = 0; FCellConstant * dCell / (1 + 0.7745 * exp((-(3 * dCell - 2.05)) / 0.295)) if Version_membrane = 1; otherwise 1.07 * 29 * dCell / (30 * (1 + 0.7745 * exp((-(29 * dCell - 24.5)) / 1.95)))}
- Cm = CmCentre + FCell_membrane * (CmPeriphery - CmCentre)
- g_Na = {g_Na_Centre_Published + FCell_membrane * (g_Na_Periphery_Published - g_Na_Centre_Published) if Version_membrane = 0; g_Na_Centre_0DCapable + FCell_membrane * (g_Na_Periphery_0DCapable - g_Na_Centre_0DCapable) if Version_membrane = 1; otherwise g_Na_Centre_1DCapable + FCell_membrane * (g_Na_Periphery_1DCapable - g_Na_Centre_1DCapable)}
- i_Na = g_Na * m^3 * h * Na_o * F^2 / (R * T) * (exp((V_membrane - E_Na) * F / (R * T)) - 1) / (exp(V_membrane * F / (R * T)) - 1) * V_membrane
- m_infinity = {(1 / (1 + exp((-V_sodium_current_m_gate) / 5.46)))^(1 / 3) if Version_sodium_current_m_gate = 0; otherwise (1 / (1 + exp((-(V_sodium_current_m_gate + 30.32)) / 5.46)))^(1 / 3)}
- tau_m = {0.0006247 / (0.832 * exp((-0.335) * (V_sodium_current_m_gate + 56.7)) + 0.627 * exp(0.082 * (V_sodium_current_m_gate + 65.01))) + 4e-05 if Version_sodium_current_m_gate = 0; otherwise 0.0006247 / (0.832217 * exp((-0.33566) * (V_sodium_current_m_gate + 56.7062)) + 0.6274 * exp(0.0823 * (V_sodium_current_m_gate + 65.0131))) + 4.569e-05}
- F_Na = {0.0952 * exp((-0.063) * (V_sodium_current_h_gate + 34.4)) / (1 + 1.66 * exp((-0.225) * (V_sodium_current_h_gate + 63.7))) + 0.0869 if Version_sodium_current_h_gate = 0; otherwise 0.09518 * exp((-0.06306) * (V_sodium_current_h_gate + 34.4)) / (1 + 1.662 * exp((-0.2251) * (V_sodium_current_h_gate + 63.7))) + 0.08693}
- h = (1 - F_Na) * h1 + F_Na * h2
- h1_infinity = 1 / (1 + exp((V_sodium_current_h_gate + 66.1) / 6.4))
- h2_infinity = h1_infinity
- tau_h1 = 3.717e-06 * exp((-0.2815) * (V_sodium_current_h_gate + 17.11)) / (1 + 0.003732 * exp((-0.3426) * (V_sodium_current_h_gate + 37.76))) + 0.0005977
- tau_h2 = 3.186e-08 * exp((-0.6219) * (V_sodium_current_h_gate + 18.8)) / (1 + 7.189e-05 * exp((-0.6683) * (V_sodium_current_h_gate + 34.07))) + 0.003556
- g_Ca_L = {g_Ca_L_Centre_Published + FCell_membrane * (g_Ca_L_Periphery_Published - g_Ca_L_Centre_Published) if Version_membrane = 0; g_Ca_L_Centre_0DCapable + FCell_membrane * (g_Ca_L_Periphery_0DCapable - g_Ca_L_Centre_0DCapable) if Version_membrane = 1; otherwise g_Ca_L_Centre_1DCapable + FCell_membrane * (g_Ca_L_Periphery_1DCapable - g_Ca_L_Centre_1DCapable)}
- i_Ca_L = g_Ca_L * (f_L * d_L + 0.006 / (1 + exp((-(V_membrane + 14.1)) / 6))) * (V_membrane - E_Ca_L)
- alpha_d_L = {(-28.38) * (V_L_type_Ca_channel_d_gate + 35) / (exp((-(V_L_type_Ca_channel_d_gate + 35)) / 2.5) - 1) - 84.9 * V_L_type_Ca_channel_d_gate / (exp((-0.208) * V_L_type_Ca_channel_d_gate) - 1) if Version_L_type_Ca_channel_d_gate = 0; (-28.39) * (V_L_type_Ca_channel_d_gate + 35) / (exp((-(V_L_type_Ca_channel_d_gate + 35)) / 2.5) - 1) - 84.9 * V_L_type_Ca_channel_d_gate / (exp((-0.208) * V_L_type_Ca_channel_d_gate) - 1) if Version_L_type_Ca_channel_d_gate = 1; otherwise (-28.4) * (V_L_type_Ca_channel_d_gate + 35) / (exp((-(V_L_type_Ca_channel_d_gate + 35)) / 2.5) - 1) - 84.9 * V_L_type_Ca_channel_d_gate / (exp((-0.208) * V_L_type_Ca_channel_d_gate) - 1)}
- beta_d_L = {11.43 * (V_L_type_Ca_channel_d_gate - 5) / (exp(0.4 * (V_L_type_Ca_channel_d_gate - 5)) - 1) if Version_L_type_Ca_channel_d_gate = 1; otherwise 11.42 * (V_L_type_Ca_channel_d_gate - 5) / (exp(0.4 * (V_L_type_Ca_channel_d_gate - 5)) - 1)}
- tau_d_L = 2 / (alpha_d_L + beta_d_L)
- d_L_infinity = {1 / (1 + exp((-(V_L_type_Ca_channel_d_gate + 23.1)) / 6)) if Version_L_type_Ca_channel_d_gate = 0; 1 / (1 + exp((-(V_L_type_Ca_channel_d_gate + 22.3 + 0.8 * FCell_L_type_Ca_channel_d_gate)) / 6)) if Version_L_type_Ca_channel_d_gate = 1; otherwise 1 / (1 + exp((-(V_L_type_Ca_channel_d_gate + 22.2)) / 6))}
- alpha_f_L = {3.75 * (V_L_type_Ca_channel_f_gate + 28) / (exp((V_L_type_Ca_channel_f_gate + 28) / 4) - 1) if Version_L_type_Ca_channel_f_gate = 1; otherwise 3.12 * (V_L_type_Ca_channel_f_gate + 28) / (exp((V_L_type_Ca_channel_f_gate + 28) / 4) - 1)}
- beta_f_L = {30 / (1 + exp((-(V_L_type_Ca_channel_f_gate + 28)) / 4)) if Version_L_type_Ca_channel_f_gate = 1; otherwise 25 / (1 + exp((-(V_L_type_Ca_channel_f_gate + 28)) / 4))}
- tau_f_L = {(1.2 - 0.2 * FCell_L_type_Ca_channel_f_gate) / (alpha_f_L + beta_f_L) if Version_L_type_Ca_channel_f_gate = 1; otherwise 1 / (alpha_f_L + beta_f_L)}
- f_L_infinity = 1 / (1 + exp((V_L_type_Ca_channel_f_gate + 45) / 5))
- g_Ca_T = {g_Ca_T_Centre_Published + FCell_membrane * (g_Ca_T_Periphery_Published - g_Ca_T_Centre_Published) if Version_membrane = 0; g_Ca_T_Centre_0DCapable + FCell_membrane * (g_Ca_T_Periphery_0DCapable - g_Ca_T_Centre_0DCapable) if Version_membrane = 1; otherwise g_Ca_T_Centre_1DCapable + FCell_membrane * (g_Ca_T_Periphery_1DCapable - g_Ca_T_Centre_1DCapable)}
- i_Ca_T = g_Ca_T * d_T * f_T * (V_membrane - E_Ca_T)
- alpha_d_T = 1068 * exp((V_T_type_Ca_channel_d_gate + 26.3) / 30)
- beta_d_T = 1068 * exp((-(V_T_type_Ca_channel_d_gate + 26.3)) / 30)
- tau_d_T = 1 / (alpha_d_T + beta_d_T)
- d_T_infinity = 1 / (1 + exp((-(V_T_type_Ca_channel_d_gate + 37)) / 6.8))
- alpha_f_T = {15.3 * exp((-(V_T_type_Ca_channel_f_gate + 71 + 0.7 * FCell_T_type_Ca_channel_f_gate)) / 83.3) if Version_T_type_Ca_channel_f_gate = 1; otherwise 15.3 * exp((-(V_T_type_Ca_channel_f_gate + 71.7)) / 83.3)}
- beta_f_T = {15 * exp((V_T_type_Ca_channel_f_gate + 71) / 15.38) if Version_T_type_Ca_channel_f_gate = 1; otherwise 15 * exp((V_T_type_Ca_channel_f_gate + 71.7) / 15.38)}
- tau_f_T = 1 / (alpha_f_T + beta_f_T)
- f_T_infinity = 1 / (1 + exp((V_T_type_Ca_channel_f_gate + 71) / 9))
- g_to = {g_to_Centre_Published + FCell_membrane * (g_to_Periphery_Published - g_to_Centre_Published) if Version_membrane = 0; g_to_Centre_0DCapable + FCell_membrane * (g_to_Periphery_0DCapable - g_to_Centre_0DCapable) if Version_membrane = 1; otherwise g_to_Centre_1DCapable + FCell_membrane * (g_to_Periphery_1DCapable - g_to_Centre_1DCapable)}
- g_sus = {g_sus_Centre_Published + FCell_membrane * (g_sus_Periphery_Published - g_sus_Centre_Published) if Version_membrane = 0; g_sus_Centre_0DCapable + FCell_membrane * (g_sus_Periphery_0DCapable - g_sus_Centre_0DCapable) if Version_membrane = 1; otherwise g_sus_Centre_1DCapable + FCell_membrane * (g_sus_Periphery_1DCapable - g_sus_Centre_1DCapable)}
- i_to = g_to * q * r * (V_membrane - E_K)
- i_sus = g_sus * r * (V_membrane - E_K)
- q_infinity = 1 / (1 + exp((V_four_AP_sensitive_currents_q_gate + 59.37) / 13.1))
- tau_q = {0.0101 + 0.06517 / (0.57 * exp((-0.08) * (V_four_AP_sensitive_currents_q_gate + 49))) + 2.4e-05 * exp(0.1 * (V_four_AP_sensitive_currents_q_gate + 50.93)) if Version_four_AP_sensitive_currents_q_gate = 0; 0.001 / 3 * (30.31 + 195.5 / (0.5686 * exp((-0.08161) * (V_four_AP_sensitive_currents_q_gate + 39 + 10 * FCell_four_AP_sensitive_currents_q_gate)) + 0.7174 * exp((0.2719 - 0.1719 * FCell_four_AP_sensitive_currents_q_gate) * 1 * (V_four_AP_sensitive_currents_q_gate + 40.93 + 10 * FCell_four_AP_sensitive_currents_q_gate)))) if Version_four_AP_sensitive_currents_q_gate = 1; otherwise 0.0101 + 0.06517 / (0.5686 * exp((-0.08161) * (V_four_AP_sensitive_currents_q_gate + 39)) + 0.7174 * exp(0.2719 * (V_four_AP_sensitive_currents_q_gate + 40.93)))}
- r_infinity = 1 / (1 + exp((-(V_four_AP_sensitive_currents_r_gate - 10.93)) / 19.7))
- tau_r = {0.001 * (2.98 + 15.59 / (1.037 * exp(0.09 * (V_four_AP_sensitive_currents_r_gate + 30.61)) + 0.369 * exp((-0.12) * (V_four_AP_sensitive_currents_r_gate + 23.84)))) if Version_four_AP_sensitive_currents_r_gate = 0; 0.0025 * (1.191 + 7.838 / (1.037 * exp(0.09012 * (V_four_AP_sensitive_currents_r_gate + 30.61)) + 0.369 * exp((-0.119) * (V_four_AP_sensitive_currents_r_gate + 23.84)))) if Version_four_AP_sensitive_currents_r_gate = 1; otherwise 0.001 * (2.98 + 19.59 / (1.037 * exp(0.09012 * (V_four_AP_sensitive_currents_r_gate + 30.61)) + 0.369 * exp((-0.119) * (V_four_AP_sensitive_currents_r_gate + 23.84))))}
- g_K_r = {g_K_r_Centre_Published + FCell_membrane * (g_K_r_Periphery_Published - g_K_r_Centre_Published) if Version_membrane = 0; g_K_r_Centre_0DCapable + FCell_membrane * (g_K_r_Periphery_0DCapable - g_K_r_Centre_0DCapable) if Version_membrane = 1; otherwise g_K_r_Centre_1DCapable + FCell_membrane * (g_K_r_Periphery_1DCapable - g_K_r_Centre_1DCapable)}
- i_K_r = g_K_r * P_a * P_i * (V_membrane - E_K)
- P_a = 0.6 * P_af + 0.4 * P_as
- P_af_infinity = {1 / (1 + exp((-(V_rapid_delayed_rectifying_potassium_current_P_af_gate + 14.2)) / 10.6)) if Version_rapid_delayed_rectifying_potassium_current_P_af_gate != 2; otherwise 1 / (1 + exp((-(V_rapid_delayed_rectifying_potassium_current_P_af_gate + 13.2)) / 10.6))}
- tau_P_af = {1 / (37.2 * exp((V_rapid_delayed_rectifying_potassium_current_P_af_gate - 9) / 15.9) + 0.96 * exp((-(V_rapid_delayed_rectifying_potassium_current_P_af_gate - 9)) / 22.5)) if Version_rapid_delayed_rectifying_potassium_current_P_af_gate != 2; otherwise 1 / (37.2 * exp((V_rapid_delayed_rectifying_potassium_current_P_af_gate - 10) / 15.9) + 0.96 * exp((-(V_rapid_delayed_rectifying_potassium_current_P_af_gate - 10)) / 22.5))}
- P_as_infinity = P_af_infinity
- tau_P_as = {1 / (4.2 * exp((V_rapid_delayed_rectifying_potassium_current_P_as_gate - 9) / 17) + 0.15 * exp((-(V_rapid_delayed_rectifying_potassium_current_P_as_gate - 9)) / 21.6)) if Version_rapid_delayed_rectifying_potassium_current_P_as_gate != 2; otherwise 1 / (4.2 * exp((V_rapid_delayed_rectifying_potassium_current_P_as_gate - 10) / 17) + 0.15 * exp((-(V_rapid_delayed_rectifying_potassium_current_P_as_gate - 10)) / 21.6))}
- tau_P_i = {0.002 if Version_rapid_delayed_rectifying_potassium_current_P_i_gate = 0; 0.002 if Version_rapid_delayed_rectifying_potassium_current_P_i_gate = 1; otherwise 0.006}
- P_i_infinity = 1 / (1 + exp((V_rapid_delayed_rectifying_potassium_current_P_i_gate + 18.6) / 10.1))
- g_K_s = {g_K_s_Centre_Published + FCell_membrane * (g_K_s_Periphery_Published - g_K_s_Centre_Published) if Version_membrane = 0; g_K_s_Centre_0DCapable + FCell_membrane * (g_K_s_Periphery_0DCapable - g_K_s_Centre_0DCapable) if Version_membrane = 1; otherwise g_K_s_Centre_1DCapable + FCell_membrane * (g_K_s_Periphery_1DCapable - g_K_s_Centre_1DCapable)}
- i_K_s = g_K_s * xs^2 * (V_membrane - E_K_s)
- alpha_xs = 14 / (1 + exp((-(V_slow_delayed_rectifying_potassium_current_xs_gate - 40)) / 9))
- beta_xs = 1 * exp((-V_slow_delayed_rectifying_potassium_current_xs_gate) / 45)
- g_f_Na = {g_f_Na_Centre_Published + FCell_membrane * (g_f_Na_Periphery_Published - g_f_Na_Centre_Published) if Version_membrane = 0; g_f_Na_Centre_0DCapable + FCell_membrane * (g_f_Na_Periphery_0DCapable - g_f_Na_Centre_0DCapable) if Version_membrane = 1; otherwise g_f_Na_Centre_1DCapable + FCell_membrane * (g_f_Na_Periphery_1DCapable - g_f_Na_Centre_1DCapable)}
- i_f_Na = {g_f_Na * y * (V_membrane - E_Na) if Version_membrane != 2; otherwise g_f_Na * y * (V_membrane - 77.6)}
- g_f_K = {g_f_K_Centre_Published + FCell_membrane * (g_f_K_Periphery_Published - g_f_K_Centre_Published) if Version_membrane = 0; g_f_K_Centre_0DCapable + FCell_membrane * (g_f_K_Periphery_0DCapable - g_f_K_Centre_0DCapable) if Version_membrane = 1; otherwise g_f_K_Centre_1DCapable + FCell_membrane * (g_f_K_Periphery_1DCapable - g_f_K_Centre_1DCapable)}
- i_f_K = {g_f_K * y * (V_membrane - E_K) if Version_membrane != 2; otherwise g_f_K * y * (V_membrane + 102)}
- alpha_y = {1 * exp((-(V_hyperpolarisation_activated_current_y_gate + 78.91)) / 26.62) if Version_hyperpolarisation_activated_current_y_gate = 0; otherwise 1 * exp((-(V_hyperpolarisation_activated_current_y_gate + 78.91)) / 26.63)}
- beta_y = 1 * exp((V_hyperpolarisation_activated_current_y_gate + 75.13) / 21.25)
- g_b_Na = {g_b_Na_Centre_Published + FCell_membrane * (g_b_Na_Periphery_Published - g_b_Na_Centre_Published) if Version_membrane = 0; g_b_Na_Centre_0DCapable + FCell_membrane * (g_b_Na_Periphery_0DCapable - g_b_Na_Centre_0DCapable) if Version_membrane = 1; otherwise g_b_Na_Centre_1DCapable + FCell_membrane * (g_b_Na_Periphery_1DCapable - g_b_Na_Centre_1DCapable)}
- i_b_Na = g_b_Na * (V_membrane - E_Na)
- g_b_K = {g_b_K_Centre_Published + FCell_membrane * (g_b_K_Periphery_Published - g_b_K_Centre_Published) if Version_membrane = 0; g_b_K_Centre_0DCapable + FCell_membrane * (g_b_K_Periphery_0DCapable - g_b_K_Centre_0DCapable) if Version_membrane = 1; otherwise g_b_K_Centre_1DCapable + FCell_membrane * (g_b_K_Periphery_1DCapable - g_b_K_Centre_1DCapable)}
- i_b_K = g_b_K * (V_membrane - E_K)
- g_b_Ca = {g_b_Ca_Centre_Published + FCell_membrane * (g_b_Ca_Periphery_Published - g_b_Ca_Centre_Published) if Version_membrane = 0; g_b_Ca_Centre_0DCapable + FCell_membrane * (g_b_Ca_Periphery_0DCapable - g_b_Ca_Centre_0DCapable) if Version_membrane = 1; otherwise g_b_Ca_Centre_1DCapable + FCell_membrane * (g_b_Ca_Periphery_1DCapable - g_b_Ca_Centre_1DCapable)}
- i_b_Ca = g_b_Ca * (V_membrane - E_Ca)
- k_NaCa = {k_NaCa_Centre_Published + FCell_membrane * (k_NaCa_Periphery_Published - k_NaCa_Centre_Published) if Version_membrane = 0; k_NaCa_Centre_0DCapable + FCell_membrane * (k_NaCa_Periphery_0DCapable - k_NaCa_Centre_0DCapable) if Version_membrane = 1; otherwise k_NaCa_Centre_1DCapable + FCell_membrane * (k_NaCa_Periphery_1DCapable - k_NaCa_Centre_1DCapable)}
- i_NaCa = {k_NaCa * (Na_i^3 * Ca_o * exp(0.03743 * V_membrane * gamma_NaCa) - Na_o^3 * Ca_i * exp(0.0374 * V_membrane * (gamma_NaCa - 1))) / (1 + d_NaCa * (Ca_i * Na_o^3 + Ca_o * Na_i^3)) if Version_membrane = 0; otherwise k_NaCa * (Na_i^3 * Ca_o * exp(0.03743 * V_membrane * gamma_NaCa) - Na_o^3 * Ca_i * exp(0.03743 * V_membrane * (gamma_NaCa - 1))) / (1 + d_NaCa * (Ca_i * Na_o^3 + Ca_o * Na_i^3))}
- i_p_max = {i_p_max_Centre_Published + FCell_membrane * (i_p_max_Periphery_Published - i_p_max_Centre_Published) if Version_membrane = 0; i_p_max_Centre_0DCapable + FCell_membrane * (i_p_max_Periphery_0DCapable - i_p_max_Centre_0DCapable) if Version_membrane = 1; otherwise i_p_max_Centre_1DCapable + FCell_membrane * (i_p_max_Periphery_1DCapable - i_p_max_Centre_1DCapable)}
- i_p = i_p_max * (Na_i / (K_m_Na + Na_i))^3 * (K_o / (K_m_K + K_o))^2 * 1.6 / (1.5 + exp((-(V_membrane + 60)) / 40))
- i_Ca_p_max = {i_Ca_p_max_Centre_Published + FCell_membrane * (i_Ca_p_max_Periphery_Published - i_Ca_p_max_Centre_Published) if Version_membrane = 0; i_Ca_p_max_Centre_0DCapable + FCell_membrane * (i_Ca_p_max_Periphery_0DCapable - i_Ca_p_max_Centre_0DCapable) if Version_membrane = 1; otherwise i_Ca_p_max_Centre_1DCapable + FCell_membrane * (i_Ca_p_max_Periphery_1DCapable - i_Ca_p_max_Centre_1DCapable)}
- i_Ca_p = i_Ca_p_max * Ca_i / (Ca_i + 0.0004)
- E_Na = R * T / F * ln(Na_o / Na_i)
- E_K = R * T / F * ln(K_o / K_i)
- E_Ca = R * T / (2 * F) * ln(Ca_o / Ca_i)
- E_K_s = {R * T / F * ln((K_o + 0.12 * Na_o) / (K_i + 0.12 * Na_i)) if Version_membrane = 0; otherwise R * T / F * ln((K_o + 0.03 * Na_o) / (K_i + 0.03 * Na_i))}

Parameters
Version_membrane (Version) = 1; dCell = 0; FCellConstant = 1.03093; V_membrane (V) = -39.0136 millivolt; R = 8314 millijoule per mole kelvin; T = 310 kelvin; F = 96845 coulomb per mole; CmCentre = 2e-05 microF; CmPeriphery = 6.5e-05 microF; g_Na_Centre_Published = 0 microlitre per second; g_Na_Centre_0DCapable = 0 microlitre per second; g_Na_Centre_1DCapable = 0 microlitre per second
g_Na_Periphery_Published = 1.2e-06 microlitre per second; g_Na_Periphery_0DCapable = 1.204e-06 microlitre per second; g_Na_Periphery_1DCapable = 3.7e-07 microlitre per second; Version_sodium_current_m_gate (Version); m = 0.0923617; V_sodium_current_m_gate (V) millivolt; time_sodium_current_m_gate (time) second; Version_sodium_current_h_gate (Version); h1 = 0.0159054; h2 = 0.0144522; V_sodium_current_h_gate (V) millivolt; time_sodium_current_h_gate (time) second
g_Ca_L_Centre_Published = 0.0058 microS; g_Ca_L_Centre_0DCapable = 0.0057938 microS; g_Ca_L_Centre_1DCapable = 0.0082 microS; g_Ca_L_Periphery_Published = 0.0659 microS; g_Ca_L_Periphery_0DCapable = 0.0658865 microS; g_Ca_L_Periphery_1DCapable = 0.0659 microS; E_Ca_L = 46.4 millivolt; Version_L_type_Ca_channel_d_gate (Version); FCell_L_type_Ca_channel_d_gate (FCell); d_L = 0.048049; V_L_type_Ca_channel_d_gate (V) millivolt; time_L_type_Ca_channel_d_gate (time) second
Version_L_type_Ca_channel_f_gate (Version); FCell_L_type_Ca_channel_f_gate (FCell); f_L = 0.487798; V_L_type_Ca_channel_f_gate (V) millivolt; time_L_type_Ca_channel_f_gate (time) second; g_Ca_T_Centre_Published = 0.0043 microS; g_Ca_T_Centre_0DCapable = 0.00427806 microS; g_Ca_T_Centre_1DCapable = 0.0021 microS; g_Ca_T_Periphery_Published = 0.0139 microS; g_Ca_T_Periphery_0DCapable = 0.0138823 microS; g_Ca_T_Periphery_1DCapable = 0.00694 microS; E_Ca_T = 45 millivolt
d_T = 0.42074; V_T_type_Ca_channel_d_gate (V) millivolt; time_T_type_Ca_channel_d_gate (time) second; Version_T_type_Ca_channel_f_gate (Version); FCell_T_type_Ca_channel_f_gate (FCell); f_T = 0.0389684; V_T_type_Ca_channel_f_gate (V) millivolt; time_T_type_Ca_channel_f_gate (time) second; g_to_Centre_Published = 0.00491 microS; g_to_Centre_0DCapable = 0.004905 microS; g_to_Centre_1DCapable = 0.004905 microS; g_to_Periphery_Published = 0.03649 microS
g_to_Periphery_0DCapable = 0.036495 microS; g_to_Periphery_1DCapable = 0.0365 microS; g_sus_Centre_Published = 6.65e-05 microS; g_sus_Centre_0DCapable = 6.6455e-05 microS; g_sus_Centre_1DCapable = 0.000266 microS; g_sus_Periphery_Published = 0.0114 microS; g_sus_Periphery_0DCapable = 0.0113838 microS; g_sus_Periphery_1DCapable = 0.0114 microS; Version_four_AP_sensitive_currents_q_gate (Version); FCell_four_AP_sensitive_currents_q_gate (FCell); q = 0.297605; V_four_AP_sensitive_currents_q_gate (V) millivolt
time_four_AP_sensitive_currents_q_gate (time) second; Version_four_AP_sensitive_currents_r_gate (Version); r = 0.064403; V_four_AP_sensitive_currents_r_gate (V) millivolt; time_four_AP_sensitive_currents_r_gate (time) second; g_K_r_Centre_Published = 0.000797 microS; g_K_r_Centre_0DCapable = 0.00079704 microS; g_K_r_Centre_1DCapable = 0.000738 microS; g_K_r_Periphery_Published = 0.016 microS; g_K_r_Periphery_0DCapable = 0.016 microS; g_K_r_Periphery_1DCapable = 0.0208 microS; Version_rapid_delayed_rectifying_potassium_current_P_af_gate (Version)
P_af = 0.130342; V_rapid_delayed_rectifying_potassium_current_P_af_gate (V) millivolt; time_rapid_delayed_rectifying_potassium_current_P_af_gate (time) second; Version_rapid_delayed_rectifying_potassium_current_P_as_gate (Version); P_as = 0.46961; V_rapid_delayed_rectifying_potassium_current_P_as_gate (V) millivolt; time_rapid_delayed_rectifying_potassium_current_P_as_gate (time) second; Version_rapid_delayed_rectifying_potassium_current_P_i_gate (Version); P_i = 0.879934; V_rapid_delayed_rectifying_potassium_current_P_i_gate (V) millivolt; time_rapid_delayed_rectifying_potassium_current_P_i_gate (time) second; g_K_s_Centre_Published = 0.000518 microS
g_K_s_Centre_0DCapable = 0.0003445 microS; g_K_s_Centre_1DCapable = 0.000345 microS; g_K_s_Periphery_Published = 0.0104 microS; g_K_s_Periphery_0DCapable = 0.0104 microS; g_K_s_Periphery_1DCapable = 0.0104 microS; xs = 0.0822938; V_slow_delayed_rectifying_potassium_current_xs_gate (V) millivolt; time_slow_delayed_rectifying_potassium_current_xs_gate (time) second; g_f_Na_Centre_Published = 0.000548 microS; g_f_Na_Centre_0DCapable = 0.0005465 microS; g_f_Na_Centre_1DCapable = 0.000437 microS; g_f_Na_Periphery_Published = 0.0069 microS
g_f_Na_Periphery_0DCapable = 0.006875 microS; g_f_Na_Periphery_1DCapable = 0.0055 microS; g_f_K_Centre_Published = 0.000548 microS; g_f_K_Centre_0DCapable = 0.0005465 microS; g_f_K_Centre_1DCapable = 0.000437 microS; g_f_K_Periphery_Published = 0.0069 microS; g_f_K_Periphery_0DCapable = 0.006875 microS; g_f_K_Periphery_1DCapable = 0.0055 microS; Version_hyperpolarisation_activated_current_y_gate (Version); y = 0.0388929; V_hyperpolarisation_activated_current_y_gate (V) millivolt; time_hyperpolarisation_activated_current_y_gate (time) second
g_b_Na_Centre_Published = 5.8e-05 microS; g_b_Na_Centre_0DCapable = 5.81818e-05 microS; g_b_Na_Centre_1DCapable = 5.8e-05 microS; g_b_Na_Periphery_Published = 0.000189 microS; g_b_Na_Periphery_0DCapable = 0.0001888 microS; g_b_Na_Periphery_1DCapable = 0.000189 microS; g_b_K_Centre_Published = 2.52e-05 microS; g_b_K_Centre_0DCapable = 2.52364e-05 microS; g_b_K_Centre_1DCapable = 2.52e-05 microS; g_b_K_Periphery_Published = 8.19e-05 microS; g_b_K_Periphery_0DCapable = 8.1892e-05 microS; g_b_K_Periphery_1DCapable = 8.19e-05 microS
g_b_Ca_Centre_Published = 1.32e-05 microS; g_b_Ca_Centre_0DCapable = 1.3236e-05 microS; g_b_Ca_Centre_1DCapable = 1.323e-05 microS; g_b_Ca_Periphery_Published = 4.3e-05 microS; g_b_Ca_Periphery_0DCapable = 4.2952e-05 microS; g_b_Ca_Periphery_1DCapable = 4.29e-05 microS; k_NaCa_Centre_Published = 2.7e-06 nanoA; k_NaCa_Centre_0DCapable = 2.7229e-06 nanoA; k_NaCa_Centre_1DCapable = 2.8e-06 nanoA; k_NaCa_Periphery_Published = 8.8e-06 nanoA; k_NaCa_Periphery_0DCapable = 8.83584e-06 nanoA; k_NaCa_Periphery_1DCapable = 8.8e-06 nanoA
d_NaCa = 0.0001; gamma_NaCa = 0.5; K_m_Na = 5.64 millimolar; K_m_K = 0.621 millimolar; i_p_max_Centre_Published = 0.0478 nanoA; i_p_max_Centre_0DCapable = 0.0478254 nanoA; i_p_max_Centre_1DCapable = 0.0478 nanoA; i_p_max_Periphery_Published = 0.16 nanoA; i_p_max_Periphery_0DCapable = 0.155194 nanoA; i_p_max_Periphery_1DCapable = 0.16 nanoA; i_Ca_p_max_Centre_Published = 0 nanoA; i_Ca_p_max_Centre_0DCapable = 0 nanoA
i_Ca_p_max_Centre_1DCapable = 0.0042 nanoA; i_Ca_p_max_Periphery_Published = 0 nanoA; i_Ca_p_max_Periphery_0DCapable = 0 nanoA; i_Ca_p_max_Periphery_1DCapable = 0.03339 nanoA; Na_i = 8 millimolar; Na_o = 140 millimolar; Ca_i = 0.0001 millimolar; Ca_o = 2 millimolar; K_i = 140 millimolar; K_o = 5.4 millimolar